Pathway figure: Enzymatic conversion of ferulic acid to vanillin and vanillic acid
Paper: Biotransformations Utilizing β-Oxidation Cycle Reactions in the Synthesis of Natural Compounds and Medicines. Alina Œwizdor, et al. Int J Mol Sci. 2012;13(12):16514-16543. PMC3546705, F18
Possible Homo sapiens genes, matched automatically to the figure's text: SERPINA1, FES

Caption: Enzymatic conversion of ferulic acid to vanillin and vanillic acid. Fine arrows indicate β-oxidative pathway. Thick arrows indicate non-β-oxidative degradation.
